# APOE, apolipoprotein E (Macaca mulatta)

Lipid-related gene in the LIPID MAPS Proteome Database (LMP013814). Gene ID 714623.

Synonyms: Apo-E;
Map Location: chromosome:19
Function: Mediates the binding, internalization, and catabolism of lipoprotein particles. It can serve as a ligand for the LDL (apo B/E) receptor and for the specific apo-E receptor (chylomicron remnant) of hepatic tissues.
Ptm: Phosphorylation sites are present in the extracellular medium. {ECO:0000250}.
Similarity: Belongs to the apolipoprotein A1/A4/E family. {ECO:0000305}.
Subcellular Location: Secreted.
Tissue Specificity: Secreted in plasma.
KEGG pathways: Alzheimer's disease
GO function: antioxidant activity (IEA); beta-amyloid binding (IEA); cholesterol transporter activity (IEA); heparin binding (IEA); lipid binding (IEA); lipoprotein particle binding (IEA); metal chelating activity (IEA)
GO process: G-protein coupled receptor signaling pathway (IEA); N-methyl-D-aspartate receptor clustering (IEA); alpha-amino-3-hydroxy-5-methyl-4-isoxazole propionate selective glutamate receptor clustering (IEA); artery morphogenesis (IEA); cGMP-mediated signaling (IEA); cellular calcium ion homeostasis (IEA); cholesterol catabolic process (IEA); cholesterol efflux (IEA); cholesterol homeostasis (IEA); chylomicron remnant clearance (IEA); fatty acid homeostasis (IEA); high-density lipoprotein particle assembly (IEA); high-density lipoprotein particle clearance (IEA); high-density lipoprotein particle remodeling (IEA); lipoprotein biosynthetic process (IEA); lipoprotein catabolic process (IEA); long-chain fatty acid transport (IEA); low-density lipoprotein particle remodeling (IEA); maintenance of location in cell (IEA); negative regulation of MAP kinase activity (IEA); negative regulation of beta-amyloid formation (IEA); negative regulation of blood vessel endothelial cell migration (IEA); negative regulation of cholesterol biosynthetic process (IEA); negative regulation of cholesterol efflux (IEA); negative regulation of dendritic spine development (IEA); negative regulation of dendritic spine maintenance (IEA); negative regulation of endothelial cell proliferation (IEA); negative regulation of inflammatory response (IEA); negative regulation of lipid transport across blood brain barrier (IEA); negative regulation of neuron death (IEA); negative regulation of phospholipid efflux (IEA); negative regulation of platelet activation (IEA); negative regulation of postsynaptic membrane organization (IEA); negative regulation of presynaptic membrane organization (IEA); nitric oxide mediated signal transduction (IEA); phospholipid efflux (IEA); positive regulation of beta-amyloid formation (IEA); positive regulation of cGMP biosynthetic process (IEA); positive regulation of cholesterol efflux (IEA); positive regulation of dendritic spine development (IEA); positive regulation of dendritic spine maintenance (IEA); positive regulation of lipid biosynthetic process (IEA); positive regulation of lipid transport across blood brain barrier (IEA); positive regulation of low-density lipoprotein particle receptor catabolic process (IEA); positive regulation of membrane protein ectodomain proteolysis (IEA); positive regulation of neurofibrillary tangle assembly (IEA); positive regulation of neuron death (IEA); positive regulation of nitric-oxide synthase activity (IEA); positive regulation of phospholipid efflux (IEA); positive regulation of postsynaptic membrane organization (IEA); positive regulation of presynaptic membrane organization (IEA); protein import (IEA); receptor-mediated endocytosis (IEA); regulation of Cdc42 protein signal transduction (IEA); regulation of beta-amyloid clearance (IEA); regulation of tau-protein kinase activity (IEA); response to dietary excess (IEA); response to oxidative stress (IEA); reverse cholesterol transport (IEA); triglyceride metabolic process (IEA); vasodilation (IEA); very-low-density lipoprotein particle clearance (IEA)
GO component: blood microparticle (IEA); chylomicron (IEA); extracellular vesicular exosome (IEA); high-density lipoprotein particle (IEA); intermediate-density lipoprotein particle (IEA); nucleus (IEA); very-low-density lipoprotein particle (IEA)
Domains: Apolipoprotein A/E